Organism: Homo sapiens
Source: UniProt keyword, keyword

Members (5):
- FAH, GSTZ1, HGD, HPD, TAT

Category: Tyrosine catabolism